CASC3 (Homo sapiens): relations recorded in Comparative Toxicogenomics Database

CASC3 is affected by (-)-epigallocatechin 3-gallate [PMID 22079256]; 17beta-hydroxy-17-methylestra-4,9,11-trien-3-one [PMID 17010196]; FR900359 [PMID 37730182]; N(alpha)-methyl-L-tryptophan [PMID 31054353]; benzene [PMID 19162166]; benzo[a]pyrene diol epoxide I [PMID 19150397]; bisphenol F [PMID 31601247]; caffeine [PMID 35688186]; coumarin [PMID 35688186]; cyclosporin A [PMID 25562108]; dicrotophos [PMID 28302478]; fulvestrant [PMID 31601247]; methyl methanesulfonate [PMID 23649840]; ozone [PMID 35430440]; picoxystrobin [PMID 33512557]; potassium chromate [PMID 22079256]; ribonucleotide; valproic acid [PMID 23179753, 25979313]; vorinostat [PMID 27188386].